# CD69
Type: protein
Organism: Homo sapiens
Identifier: Q07108
Protein name: Early activation antigen CD69

Curated causal relations that act on it:
- STAG2 (Cohesin subunit SA-2) up-regulates CD69 (indirect).
  Evidence (PMID 14660624; Homo sapiens): Stag2 is able to enhance the activity of the tumor necrosis factor alpha, the cd69, and the human immunodeficiency virus long terminal repeat promoters in a nf-kappab-dependent manner.